Glycine biosynthesis in Bacillus cereus (strain ATCC 10987 / NRS 248)

Class: Amino-acid biosynthesis

Sub-pathway: glycine from L-serine
Step 1 of 1: Serine hydroxymethyltransferase, gene glyA (BCE_5441), UniProt Q72XD7, EC 2.1.2.1
  (6R)-5,10-methylene-5,6,7,8-tetrahydrofolate + glycine + H2O = (6S)-5,6,7,8-tetrahydrofolate + L-serine [RHEA:15481]
  Cofactors: pyridoxal 5'-phosphate
  Location: Cytoplasm
  Function: Catalyzes the reversible interconversion of serine and glycine with tetrahydrofolate (THF) serving as the one-carbon carrier. This reaction serves as the major source of one-carbon groups required for the biosynthesis of purines, thymidylate, methionine, and other important biomolecules. Also exhibits THF-independent aldolase activity toward beta-hydroxyamino acids, producing glycine and aldehydes, via a retro-aldol mechanism.
  Evidence for the pathway: by sequence model
